Organism: Homo sapiens

Regulation collected from pathway and interaction resources:
AURKB (Aurora kinase B) activates [this gene product] [SIGNOR; PMID 27030108]
CSNK2A1 (Casein kinase II subunit alpha) acts on [this gene product] [PhosphoSite, iPTMnet; PMID 23844040]
AR (Androgen receptor) regulates transcription of [this gene product] [HTRIdb; PMID 20610535]
FOXP3 (Forkhead box protein P3) regulates transcription of [this gene product] [HTRIdb; PMID 20554955]
Phosphorylation at Ser236 by CSNK2A1 [PhosphoSite]
Binding partners, no direction known: APC [BioGRID, HINT, Lit-BM-17; PMID 11470413, 7606712]; CRTAC1 [HINT, HuRI, IntAct; PMID 33961781, 25416956, 31515488, 32296183]; GAS2L2 [HINT, HuRI, IntAct; PMID 33961781, 32296183]; LMO2 [HINT, HPRD, HuRI, IntAct, SPIKE; PMID 33961781, 16189514, 25416956, 31515488, 32296183]; MAPRE1 [HINT, HuRI, IntAct; PMID 30217970, 33961781, 35271311, 25416956, 32296183]; [this gene product] [HPRD, HuRI, IntAct; PMID 16189514, 25416956, 32296183]; MAPRE3 [HINT, HPRD, HuRI, IntAct, SPIKE; PMID 30217970, 33961781, 16189514, 31515488, 32296183]; NIF3L1 [HPRD, SPIKE; PMID 16189514, 16713569]; RBM6 [HINT, HuRI; PMID 30217970]; TRAF1 [HuRI, IntAct; PMID 25416956, 27107012, 31515488, 32296183]; TRAIP [HuRI, IntAct; PMID 25416956, 31515488, 32296183]; TXN2 [HuRI, IntAct; PMID 25416956, 32296183]

Intercellular roles and location: intracellular

Target: MAPRE2
Identifier: Q15555
Protein name: Microtubule-associated protein RP/EB family member 2